SCMH1: innate immunity interactions
Curated in InnateDB. Organism: Homo sapiens.

- BMI1 interacts with SCMH1 (physical association). affinity chromatography technology, PMID 22325352; coimmunoprecipitation, epithelial cell, prostate gland, PMID 24457600; affinity chromatography technology, PMID 24457600
- SCMH1 interacts with RNF2 (physical association). affinity chromatography technology, PMID 22325352; affinity chromatography technology, PMID 23207902; anti bait coimmunoprecipitation, epithelial cell, prostate gland, PMID 24457600; affinity chromatography technology, PMID 24457600